MNXR133608: carbonyl reductase (NADPH)

Reaction: NADH + indan-1-one + H(+) = (R)-Indan-1-ol + NAD(+)
Mass and charge balanced.
Compounds:
- NADH (MNXM10; chebi:57945), C21H27N7O14P2, charge -2, SMILES NC(=O)C1=CN([C@@H]2O[C@H](COP(=O)([O-])OP(=O)([O-])OC[C@H]3O[C@@H](N4C=NC5=C4N=CN=C5N)[C@H](O)[C@@H]3O)[C@@H](O)[C@H]2O)C=CC1
- indan-1-one (MNXM1480; chebi:17404), C9H8O, charge 0, SMILES O=C1CCC2=CC=CC=C12
- H(+) (MNXM1; mnx:PROTON), H, charge 1, SMILES [H+]
- (R)-Indan-1-ol (MNXM163993; sabiorkM:22958), C9H10O, charge 0, SMILES O[C@@H]1CCC2=CC=CC=C21
- NAD(+) (MNXM8; chebi:57540), C21H26N7O14P2, charge -1, SMILES NC(=O)C1=CC=C[N+]([C@@H]2O[C@H](COP(=O)([O-])OP(=O)([O-])OC[C@H]3O[C@@H](N4C=NC5=C4N=CN=C5N)[C@H](O)[C@@H]3O)[C@@H](O)[C@H]2O)=C1
EC numbers: 1.1.1.184 (carbonyl reductase (NADPH))

The same reaction in each source database:
- SABIO-RK 7993: NAD+ + (R)-Indan-1-ol = NADH + H+ + Indanone
